FOXP2 (forkhead box P2)
Signalling relations curated in SPIKE. Organism: Homo sapiens.

Interacts with: FOXP1 [PMID 14701752]